bastadin 12
Rattus norvegicus, Comparative Toxicogenomics Database, MeSH C094710

Interactions in context:
- [bastadin 12 co-treated with Ryanodine co-treated with Dizocilpine Maleate] inhibits the reaction [tetrabromobisphenol A results in decreased activity of CAT protein] (PMID 27718046)

Effects on cell and tissue processes:
- [bastadin 12 co-treated with Ryanodine co-treated with Dizocilpine Maleate] inhibits the reaction [tetrabromobisphenol A affects calcium ion homeostasis], in Cerebellum, Neurons, Cells, Cultured (PMID 27718046)
- [bastadin 12 co-treated with Ryanodine co-treated with tetrabromobisphenol A] results in increased calcium ion import, in Cerebellum, Neurons, Cells, Cultured (PMID 26215658)
- [bastadin 12 co-treated with Ryanodine] results in increased calcium ion import, in Cerebellum, Neurons, Cells, Cultured (PMID 26215658)
- Dizocilpine Maleate inhibits the reaction [[bastadin 12 co-treated with Ryanodine co-treated with tetrabromobisphenol A] results in increased calcium ion import], in Cerebellum, Neurons, Cells, Cultured (PMID 26215658)
- Dizocilpine Maleate inhibits the reaction [[bastadin 12 co-treated with Ryanodine] results in increased calcium ion import], in Cerebellum, Neurons, Cells, Cultured (PMID 26215658)
- [bastadin 12 co-treated with Dizocilpine Maleate co-treated with Ryanodine] promotes the reaction [Butylated Hydroxyanisole inhibits the reaction [tetrabromobisphenol A results in increased cell death]], in Cerebellum, Neurons, Cells, Cultured (PMID 27718046)
- [bastadin 12 co-treated with Dizocilpine Maleate co-treated with Ryanodine] promotes the reaction [Glutathione inhibits the reaction [tetrabromobisphenol A results in increased cell death]], in Cerebellum, Neurons, Cells, Cultured (PMID 27718046)
- [bastadin 12 co-treated with Ryanodine co-treated with Dizocilpine Maleate] inhibits the reaction [tetrabromobisphenol A results in increased cell death], in Cerebellum, Neurons, Cells, Cultured (PMID 27718046)
- [bastadin 12 co-treated with Dizocilpine Maleate co-treated with Ryanodine] promotes the reaction [Butylated Hydroxyanisole inhibits the reaction [tetrabromobisphenol A results in decreased cell population proliferation]], in Cerebellum, Neurons, Cells, Cultured (PMID 27718046)
- [bastadin 12 co-treated with Dizocilpine Maleate co-treated with Ryanodine] promotes the reaction [Glutathione inhibits the reaction [tetrabromobisphenol A results in decreased cell population proliferation]], in Cerebellum, Neurons, Cells, Cultured (PMID 27718046)
- [bastadin 12 co-treated with Ryanodine co-treated with Dizocilpine Maleate] inhibits the reaction [tetrabromobisphenol A results in decreased cell population proliferation], in Cerebellum, Neurons, Cells, Cultured (PMID 27718046)
- bastadin 12 affects cellular calcium ion homeostasis, in Cerebellum, Neurons, Cells, Cultured, Intracellular Space (PMID 25371527)
- [bastadin 12 co-treated with Ryanodine] inhibits the reaction [tetrabromobisphenol A affects cellular calcium ion homeostasis], in Cerebellum, Neurons, Cells, Cultured, Intracellular Space (PMID 26215658)
- bastadin 12 inhibits the reaction [Thapsigargin affects cellular calcium ion homeostasis], in Cerebellum, Neurons, Cells, Cultured, Intracellular Space (PMID 25371527)
- bastadin 12 promotes the reaction [Ryanodine inhibits the reaction [Thapsigargin affects cellular calcium ion homeostasis]], in Cerebellum, Neurons, Cells, Cultured, Intracellular Space (PMID 25371527)
- Dizocilpine Maleate affects the reaction [[bastadin 12 co-treated with Ryanodine] inhibits the reaction [tetrabromobisphenol A affects cellular calcium ion homeostasis]], in Cerebellum, Neurons, Cells, Cultured, Intracellular Space (PMID 26215658)
- [Ryanodine co-treated with bastadin 12] inhibits the reaction [tetrabromobisphenol A affects cellular calcium ion homeostasis], in Cerebellum, Neurons, Cells, Cultured, Intracellular Space (PMID 25371527)
- Ryanodine promotes the reaction [bastadin 12 inhibits the reaction [Thapsigargin affects cellular calcium ion homeostasis]], in Cerebellum, Neurons, Cells, Cultured, Intracellular Space (PMID 25371527)
- [bastadin 12 co-treated with Ryanodine co-treated with Dizocilpine Maleate] inhibits the reaction [tetrabromobisphenol A results in decreased cellular metabolic process], in Cerebellum, Neurons, Cells, Cultured (PMID 26215658)
- [bastadin 12 co-treated with Ryanodine] inhibits the reaction [tetrabromobisphenol A results in decreased cellular metabolic process], in Cerebellum, Neurons, Cells, Cultured (PMID 26215658)
- [bastadin 12 co-treated with Ryanodine co-treated with Dizocilpine Maleate] inhibits the reaction [tetrabromobisphenol A results in decreased cellular zinc ion homeostasis], in Cerebellar Cortex, Neurons, Cells, Cultured (PMID 28919410)
- [bastadin 12 co-treated with Ryanodine co-treated with Dizocilpine Maleate] inhibits the reaction [tetrabromobisphenol A affects glutathione biosynthetic process], in Cerebellum, Neurons, Cells, Cultured (PMID 27718046)
- [bastadin 12 co-treated with Ryanodine] inhibits the reaction [tetrabromobisphenol A results in increased positive regulation of membrane depolarization], in Cerebellar Cortex, Neurons (PMID 30769291)
- [bastadin 12 co-treated with Ryanodine co-treated with Dizocilpine Maleate] inhibits the reaction [tetrabromobisphenol A affects reactive oxygen species biosynthetic process], in Cerebellum, Neurons, Cells, Cultured (PMID 27718046)
- [bastadin 12 co-treated with Ryanodine co-treated with Dizocilpine Maleate] inhibits the reaction [tetrabromobisphenol A affects regulation of mitochondrial membrane potential], in Cerebellum, Neurons, Cells, Cultured (PMID 27718046)
